Relations of Homo sapiens PON3 in Comparative Toxicogenomics Database, through Pathway Commons
This database curates links between chemicals and genes. Its gene-to-gene pairs are inferred by rule, often only because both genes are linked to the same chemical, so the cited papers may not show a direct effect.

PON3 catalyses a step that follows the step catalysed by CYP2D6 [PMID 16099434, 16139510, 23850985].
PON3 catalyses a step that precedes the step catalysed by GSTA1 [PMID 8886613, 9084911, 15946636, 20079818]; GSTA2 [PMID 9084911, 9877184, 15946636, 20079818]; GSTA4 [PMID 14727915, 20079818]; GSTM1 [PMID 6095330, 7826396, 8886613, 9084911, 9545290, 10973735 and 1 more]; GSTM2 [PMID 8924604, 10858281, 20079818]; GSTM3 [PMID 9545290, 20079818]; GSTP1 [PMID 7826396, 8886613, 9877184, 20079818]; GSTT1 [PMID 14727918, 20079818]; GSTZ1 [PMID 1846734, 20079818]; MPO [PMID 20079818].
PON3 changes the state of ABCC1 [PMID 15579473, 20079818]; AGT [PMID 20079818, 26111765]; AKR1B1 [PMID 11306073, 20079818]; ALB [PMID 20079818, 23791970]; ALDH3B1 [PMID 20079818, 20699116]; AS3MT [PMID 20079818, 22955273, 25349987]; ATF4 [PMID 20079818, 24515801]; BID [PMID 16219905, 20079818]; CASP3 [PMID 12140745, 18594523, 20079818, 24036456]; CASP7 [PMID 20079818, 24515801]; CASP8 [PMID 20079818, 24515801]; CCL2 [PMID 10919993, 20079818]; CCL5 [PMID 10919993, 20079818]; CXCL8 [PMID 10919993, 20079818, 20457211]; CYP3A4 [PMID 18206979, 20079818]; GAPDH [PMID 20079818, 21827172]; GSTA1 [PMID 12147362, 20079818]; GSTA3 [PMID 15454730, 15595823, 20079818]; GSTM1 [PMID 20079818, 22085405]; GSTZ1 [PMID 9396740, 11327815, 12852784, 15173170, 20079818]; HRAS [PMID 9345283, 20079818]; IFNG [PMID 17079650, 18214930, 20079818]; IL10 [PMID 18214930, 20079818]; IL13 [PMID 17079650, 18214930, 20079818]; IL1B [PMID 20079818].
PON3 changes the state of IL4 [PMID 18214930, 20079818]; IL6 [PMID 17079650, 20079818]; MMP2 [PMID 15147517, 20079818]; MMP9 [PMID 15147517, 17015178, 20079818]; NFKB1 [PMID 17640567, 20079818]; PARP1 [PMID 14660655, 16112521, 20079818, 24036456, 24515801, 26887594]; PTK2 [PMID 12140745, 14660655, 17640567, 18594523, 20079818, 21300145]; RELA [PMID 17640567, 20079818]; SIRT1 [PMID 20079818]; SOD1 [PMID 20079818, 31162603]; TNF [PMID 17079650, 20079818]; TP53 [PMID 12807757, 20079818, 30658077].
PON3 controls consumption of chelidonine [PMID 20079818]; coumarins [PMID 16099434, 16139510]; docosahexaenoic acid [PMID 15772423]; ethanol [PMID 20079818]; lovastatin [PMID 10931838, 15772423]; phenyl acetate [PMID 20839225]; phenylacetic acid [PMID 16099434, 16139510]; spironolactone [PMID 15772423].
PON3 controls production of glutathione [PMID 20079818]; malonaldehyde [PMID 20079818].
PON3 has its expression controlled by PPARA [PMID 19710929].
PON3 is affected by 8-Br-cAMP [PMID 22079614]; Cuprizon [PMID 34122009]; O-methyleugenol [PMID 32234424]; aflatoxin B1 [PMID 20106945, 27153756]; aristolochic acid A [PMID 33212167]; arsenite(3-) [PMID 23974009]; benzatropine [PMID 34122009]; benzo[a]pyrene [PMID 27901495, 32234424]; clozapine [PMID 34122009]; cobalt dichloride [PMID 19376846, 24386269, 24612858]; cyclosporin A [PMID 20106945, 25562108, 27989131]; dicrotophos [PMID 28302478]; dioxygen [PMID 26516004]; ethylparaben [PMID 37690743]; isotretinoin [PMID 20436886]; menadione [PMID 20044591]; nickel atom [PMID 24768652, 25583101]; ozone [PMID 35835166]; paracetamol [PMID 22230336, 29067470]; pirinixic acid [PMID 19710929]; silicon dioxide [PMID 23806026, 25895662]; valproic acid [PMID 29154799].